Relations of Homo sapiens SGCZ in Comparative Toxicogenomics Database, through Pathway Commons

SGCZ is affected by Aflatoxin B2 alpha [PMID 30157460]; O-methyleugenol [PMID 32234424]; aflatoxin B1 [PMID 27153756, 30157460]; benzo[a]pyrene [PMID 22316170, 27901495, 30157460]; benzo[e]pyrene [PMID 30157460]; bisphenol A [PMID 31601247]; bisphenol F [PMID 31601247]; fulvestrant [PMID 31601247]; methapyrilene [PMID 30157460].